Resveratrol Mediated Regulation of Hippocampal Neuroregenerative Plasticity via SIRT1 Pathway in Synergy with Wnt Signaling: Neurotherapeutic Implications to Mitigate Memory Loss in Alzheimer’s Disease
Resveratrol Mediated Regulation of Hippocampal Neuroregenerative Plasticity via SIRT1 Pathway in Synergy with Wnt Signaling: Neurotherapeutic Implications to Mitigate Memory Loss in Alzheimer’s Disease. Kumar Surya, et al. J Alzheimers Dis. 2023;94(Suppl 1):S125-S140. PMC10473144, F3

A proposed mechanism for RSV against Aβ mediated impaired neurogenesis. The figure describes the possibilities of how Aβ induces aberrant Wnt activity resulting in apoptosis. 1) RSV treatment-mediated intracellular increase of SIRT1 activity may decrease the expression of Dkk1 protein levels thereby facilitating positive Wnt signaling. 2) Blocked on Wnt signaling at the extracellular level by Aβ can be surpassed by RSV-mediated SIRT1 enhancement at the level of activation of Dvl and disassociate the β-catenin destruction complex β-catenin phosphorylation, 3) Enhanced SIRT1 levels in vivo may directly deacetylate β-catenin thereby promoting its translocation into the nucleus independent of the ligand, 4) RSV mediated SIRT1 activity might deacetylate GSK3β by which it may prevent the destruction of β-catenin. Overall, the action of SIRT1 on these key events that promote Wnt signaling to a positive cell cycle might enhance the neurogenic process in AD-like conditions thereby facilitating neural regeneration.

Text mining of the figure suggests these Homo sapiens genes: GSK3B, APC, LRP5, LRP6
